EC 3.1.3.11: fructose-bisphosphatase (BRENDA) (part 6 of 17)
Function in Sus scrofa: metabolism (enzyme FBPase is a key rate-controlling enzyme in the gluconeogenic pathway) [Topaz 2019a]; sequence comparisons of human and porcine FBPase 1, overview. Residue L56 coordinates the (4-[3-(6,7-diethoxy-quinazolin-4-ylamino)-phenyl]-thiazol-2-yl)-methanol (PFE) inhibitor ligand, as does residue L73, both of which exhibit hydrophobic interactions with the ligand in the PFE-binding site. In addition, L73 and L56 are part of a network that leads from the allosteric binding site to the active site of the enzyme. Residue M248 is positioned near the triad of acidic residues co-ordinating manganese and is found in the active site to co-ordinate D-fructose 6-phosphate [Topaz 2019a]; physiological function (enzyme FBPase is a key rate-controlling enzyme in the gluconeogenic pathway. FBPase activity is regulated synergistically by the allosteric inhibitors AMP and fructose-2,6-bisphosphate (F2,6-BP). FBPase functions in the degradation of fructose-1,6-bisphosphate (FBP), which hydrolyzes to fructose-6-phosphate (F6P) and phosphate) [Topaz 2019a]
Localisation in Sus scrofa: cytoplasm [Gizak 2005]; nucleus (almost completely in the heterochromatin area) [Gizak 2005]
Source tissue in Sus scrofa: kidney [Villeret 1995a, Mendicino 1975, Benkovic 1981, Marcus 1982b, Villeret 1995b, Kelley-Loughnane 2002, Zhang 2000, Kelley-Loughnane 2001, Ludwig 2007, Heng 2009, Asenjo 2014, Topaz 2019a, Topaz 2019b]; liver [Benkovic 1981, Burton 1993, Zhang 1996, Reyes 1992, Shyur 1997, Nelson 2002, Topaz 2019a]; muscle (smooth muscle cell) [Gizak 2005]
Post-translational modification in Sus scrofa: formation of hybrid tetramers and comparison of kinetic parameters [Nelson 2002]; construction of hybrids in which subunits have either their active or regulatory sited rendered non-functional by specific mutations [Kelley-Loughnane 2001]
Variants in Sus scrofa: D68E (mutation shifts the pH-optimum from pH 7.0 for the wild type enzyme to pH 8.5 for the mutant enzyme, decreased binding affinity for Mg2+ compared to wild type enzyme) [Kurbanov 1998]; D74A (50000fold reduced turnover number relative to wild type enzyme) [Kurbanov 1998]; D74E (mutation shifts the pH-optimum from pH 7.0 for the wild type enzyme to pH 8.5 for the mutant enzyme, decreased binding affinity for Mg2+ compared to wild type enzyme, no AMP cooperativity, kinetic mechanism of AMP inhibition with respect to Mg2+ is changed from competitive to noncompetitive) [Kurbanov 1998]; D74N (2000fold reduced turnover number relative to wild type enzyme) [Kurbanov 1998]; K71A (mutation shifts the pH-optimum from pH 7.0 for the wild type enzyme to pH 7.5 for the mutant enzyme) [Kurbanov 1998]; K71M/K72M (mutation shifts the pH-optimum from pH 7.0 for the wild type enzyme to pH 7.5 for the mutant enzyme, 175fold increased inhibition constant for AMP, 2fold increased affinity for Mg2+) [Kurbanov 1998]; N64A (mutation shifts the pH-optimum from pH 7.0 for the wild type enzyme to pH 8.5 for the mutant enzyme, decreased binding affinity for Mg2+ compared to wild type enzyme, no AMP cooperativity, kinetic mechanism of AMP inhibition with respect to Mg2+ is changed from competitive to noncompetitive) [Kurbanov 1998]; N64Q (mutation shifts the pH-optimum from pH 7.0 for the wild type enzyme to pH 8.5 for the mutant enzyme, decreased binding affinity for Mg2+ compared to wild type enzyme) [Kurbanov 1998]; E280Q (K+ loses the ability to activate and became a noncompetitive inhibitor) [Zhang 1996]; G191A (decreased Km-value for fructose 1,6-diphosphate, decreased inhibition constant for fructose 1,6-diphosphate and decreased Mg2+ affinity compared to the wild type enzyme. The 50% inhibiting concentration of AMP is increased over 2000fold relative to the wild type enzyme, loss of AMP cooperativity, mechanism of AMP inhibition changes from competitive to noncompetitive) [Shyur 1996]; I190T (decreased Km-value for fructose 1,6-diphosphate, decreased inhibition constant for fructose 1,6-diphosphate decreased Mg2+ affinity compared to the wild type enzyme. The 50% inhibiting concentration of AMP is increased over 2000fold relative to the wild type enzyme, loss of AMP cooperativity, mechanism of AMP inhibition changes from competitive to noncompetitive) [Shyur 1996]; K42E (decreased Km-value for fructose 1,6-diphosphate, decreased inhibition constant for fructose 1,6-diphosphate and decreased Mg2+ affinity compared to the wild type enzyme. The 50% inhibiting concentration of AMP is increased over 2000fold relative to the wild type enzyme, loss of AMP cooperativity) [Shyur 1996]
Variants in Sus scrofa: K42T (decreased Km-value for fructose 1,6-diphosphate, decreased inhibition constant for fructose 1,6-diphosphate decreased Mg2+ affinity compared to the wild type enzyme. The 50% inhibiting concentration of AMP is increased over 2000fold relative to the wild type enzyme, loss of AMP cooperativity, mechanism of AMP inhibition changes from competitive to noncompetitive) [Shyur 1996]; Q32L (decreased Km-value for fructose 1,6-diphosphate and decreased inhibition constant for fructose 1,6-diphosphate compared to the wild type enzyme. 1.7fold increase in turnover number, 8fold increase in Mg2+ affinity. 8fold increase in 50% inhibiting concentration of AMP) [Shyur 1996]; R49C (less thermostable than wild type enzyme, wild type values for turnover number and Km-value) [Shyur 1997]; R49D (less thermostable than wild type enzyme, wild type values for turnover number and Km-value, increased inhibition constant for fructose 2,6-diphosphate. Mechanism of AMP inhibition with respect to fructose 1,6-diphosphate changes from noncompetitive, wild type, to competitive. Mechanism of AMP inhibition with respect to fructose 1,6-diphosphate changes from noncompetitive, wild type, to uncompetitive. Loss of AMP cooperativity) [Shyur 1997]; R49L (less thermostable than wild type enzyme, wild type values for turnover number and Km-value, increased inhibition constant for fructose 2,6-diphosphate. Mechanism of AMP inhibition with respect to fructose 1,6-diphosphate changes from noncompetitive, wild type, to competitive. Loss of AMP cooperativity) [Shyur 1997]; R49M (enzyme is more thermostable than wild type enzyme, kinetic properties are similar to the wild type enzyme. Loss of AMP cooperativity) [Shyur 1997]; A51P (The mutation has little effect on the binding affinity of AMP, but increases the KI value. The KM value is unchanged.) [Nelson 2000]; K50P (The mutation has little effect on the binding affinity of AMP, but increases the KI value. The KM value is unchanged, but 40fold loss if specific activity in comparison of wild-type enzyme, the Hill coefficients of Mg2+ are significantly reduced) [Nelson 2000]; K50P/Y57W (the KI value of AMP is increased, the mutant displays a biphasic bahavior toward AMP, the KM value is unchanged) [Nelson 2000]; D118A (mutant tetramer with one wild-type subunit and three mutant subunits. Kinetic parameters similar to wild-type, kcat-value is about one-fourth that of wild-type) [Nelson 2004]; D121A (mutant tetramer with one wild-type subunit and three mutant subunits. Kinetic parameters similar to wild-type, kcat-value is about one-fourth that of wild-type) [Nelson 2004]
Variants in Sus scrofa: E97A (mutant tetramer with one wild-type subunit and three mutant subunits. Kinetic parameters similar to wild-type, kcat-value is about one-fourth that of wild-type) [Nelson 2004]; F16W (mutant FBPases exhibits identical electrophoretic mobility as FBPase isolated from pig kidney. Mutation does not affect catalytic properties significantly, except the loss of AMP cooperativity) [Ludwig 2007]; F219W (mutant FBPases exhibits identical electrophoretic mobility as FBPase isolated from pig kidney. Mutation does not affect catalytic properties significantly) [Ludwig 2007]; F232W (mutant FBPases exhibits identical electrophoretic mobility as FBPase isolated from pig kidney. Mutation does not affect catalytic properties significantly) [Ludwig 2007]; F89W (mutant FBPases exhibits identical electrophoretic mobility as FBPase isolated from pig kidney. Mutation does not affect catalytic properties significantly) [Ludwig 2007]; I10D (mutation introduces an electrostatic charge that destabilizes the R and T states. Structure and molcular dynamic simulation show that the AMP/Mg2+ and AMP/Zn2+ complexes of mutant I10D are in intermediate quaternary conformations completing 12° of the subunit-pair rotation, but the complex with Zn2+ provides an engaged loop in a near-T quaternary state. The 12° subunit-pair rotation generates close contacts involving the hinges, residues 50-57 and hairpin turns, residues 58-72, of the engaged loops. Additional subunit-pair rotation toward the T state would make such contacts unfavorable) [Gao 2013]; F219W (mutation introduced to allow for fluorescence measurements. At concentrations near the Km value, the substrate fructose 1,6-bispohosphate causes a 15% increase in the intrinsic fluorescence of the mutant) [Asenjo 2014]; F232W (mutation introduced to allow for fluorescence measurements. The fluorescence emission of the mutant is not altered significantly by the substrate) [Asenjo 2014]; K112A (site-directed mutagenesis, mutation in the AMP-binding site to eliminate AMP hydrogen bonding to amino acids in the binding pocket) [Topaz 2019a]; L56A (site-directed mutagenesis, interfacial mutant, that displays an about 5fold increased Ki for D-fructose 2,6-bisphosphate compared to wild-type) [Topaz 2019a]; L73A (site-directed mutagenesis, interfacial mutant, that displays an about 5fold increased Ki for D-fructose 2,6-bisphosphate compared to wild-type) [Topaz 2019a]; M177A (site-directed mutagenesis, the mutant data correlates with clinical data) [Topaz 2019a]
Variants in Sus scrofa: M248D (site-directed mutagenesis, active site mutant, that displays an about 7fold increase in Ki for D-fructose 2,6-bisphosphate, a 4fold decrease in its apparent Km, and a 6fold increase in catalytic efficiency as compared to wild-type. The M248 residue is mutated to aspartic acid in an attempt to activate the enzyme as a means to enhance its binding affinity to the activating metals manganese and magnesium) [Topaz 2019a]; Y113A (site-directed mutagenesis, mutation in the AMP-binding site to eliminate AMP hydrogen bonding to amino acids in the binding pocket) [Topaz 2019a]; Y164A (site-directed mutagenesis, the mutant data correlates with clinical data) [Topaz 2019a]; K112A (mutations in the AMP-binding site demonstrates an eight to nine-fold decrease in AMP inhibition) [Topaz 2019b]; L56A (mutant enzyme (interfacial mutant) exhibits an increase in Ki for fructose-2,6-bisphosphate by approximately 5fold) [Topaz 2019b]; L73A (mutant enzyme (interfacial mutant) exhibits an increase in Ki for fructose-2,6-bisphosphate by approximately 5fold) [Topaz 2019b]; M177A (mutation reveals an approximate two to three-fold decrease in inhibitory constants (Ki's) for natural inhibitors AMP and fructose-2,6-bisphosphate compared with the wild-type enzyme) [Topaz 2019b]; M248D (the active site mutant enzyme displays an approximate 7fold increase in Ki for fructose-2,6-bisphosphate. The mutant enzyme displays a four-fold decrease in its apparent Michelis constant, and a six-fold increase in catalytic efficiency) [Topaz 2019b]; Y113A (mutations in the AMP-binding site demonstrates an eight to nine-fold decrease in AMP inhibition) [Topaz 2019b]; Y164A (mutation reveals an approximate two to three-fold decrease in inhibitory constants (Ki's) for natural inhibitors AMP and fructose-2,6-bisphosphate compared with the wild-type enzyme) [Topaz 2019b]
Subunits in Sus scrofa: tetramer (4 * 34000, SDS-PAGE) [Mendicino 1975]; tetramer (4 * 36534, calculation from nucleotide sequence) [Marcus 1982b]; x * 37000, SDS-PAGE [Burton 1993]; tetramer [Kelley-Loughnane 2002]; homotetramer [Nelson 2002, Topaz 2019a]; on molecular surface of enzyme, identification of a number of domains specific for proteins transported to the nucleus [Gizak 2005]; structure comparisons of human and porcine kidney enzymes, overview. The FBPase pig kidney tetramer overlay of human and pig kidney (PDB IDs 1FTA and 1KZ8, respectively) show nearly identical orientation and conformation in the active site, AMP allosteric binding site, and inhibitor (4-[3-(6,7-diethoxy-quinazolin-4-ylamino)-phenyl]-thiazol-2-yl)-methanol allosteric binding site architecture [Topaz 2019a]
Molecular weight in Sus scrofa: 34000 Da (4 * 34000, SDS-PAGE) [Mendicino 1975]; 130000 Da [Benkovic 1981]; 36534 Da (4 * 36534, calculation from nucleotide sequence) [Marcus 1982b]; 146100 Da (calculation from nucleotide sequence) [Marcus 1982b]; 37000 Da (x * 37000, SDS-PAGE) [Burton 1993]; 136000 Da (gel filtration) [Kelley-Loughnane 2002]; 200000 Da (about, recombinant wild-type and mutant enzymes, gel filtration) [Topaz 2019a]
pH optimum in Sus scrofa: 7-7.5 [Mendicino 1975]; 7.5 (assay at) [Heng 2009, Topaz 2019a]
Temperature optimum in Sus scrofa: 30 °C (assay at) [Heng 2009]; 37 °C (assay at) [Topaz 2019a]
Thermal stability in Sus scrofa: 50 °C (melting point of mutant enzyme Y113A, without ligand) [Topaz 2019b]; 51 °C (melting point of mutant enzyme K112A, without ligand) [Topaz 2019b]; 54.2 °C (melting point of mutant enzyme M177A, without ligand) [Topaz 2019b]; 55.4 °C (melting point of mutant enzyme Y164A, without ligand) [Topaz 2019b]; 55.8 °C (melting point of mutant enzyme L73A, without ligand) [Topaz 2019b]; 56 °C (melting point of mutant enzyme L56A, without ligand) [Topaz 2019b]; 56 °C (melting point of wild-type enzyme, without ligand) [Topaz 2019b]; 62 °C (melting point of mutant enzyme M248D, without ligand) [Topaz 2019b]
Storage in Sus scrofa: -20°C, stable for months [Mendicino 1975]
Crystal structure in Sus scrofa: crystal structure of the enzyme complexed with AMP, the substrate analogue 2,5-anhydro-D-glucitol 1,6-diphosphosphate and Mn2+ [Villeret 1995a]; enzyme in complex with K+, Tl+, or both Tl+ and Li+ [Villeret 1995b]; In presence of AMP, the enzyme crystallizes in the T-state and AMP displaces loop 52-72 from its engaged conformation and abolishes metal association with sites 2 and 3. In the absence of AMP, enzyme is in the R-state and loop 52-72 associates with the active site. Three metal-binding sites are occupied by Zn2+ and two of three metal sites by Mg2+. [Choe 2000]; hanging drops in vapor diffusion, crystals of Zn2+/fructose 2,6-bisphosphate complex [Hines 2007c]; mutation I10D introduces an electrostatic charge that destabilizes the R and T states. Structure and molcular dynamic simulation show that the AMP/Mg2+ and AMP/Zn2+ complexes of mutant I10D are in intermediate quaternary conformations completing 12° of the subunit-pair rotation, but the complex with Zn2+ provides an engaged loop in a near-T quaternary state. The 12° subunit-pair rotation generates close contacts involving the hinges, residues 50-57 and hairpin turns, residues 58-72, of the engaged loops. Additional subunit-pair rotation toward the T state would make such contacts unfavorable [Gao 2013]
Cloning in Sus scrofa: expression in Escherichia coli [Choe 2000, Nelson 2000, Nelson 2002, Topaz 2019b]; expressed in Escherichia coli [Heng 2009]; gene FBP1, sequence comparisons of human and porcine enzymes, recombinant overexpression of C-terminally His6-tagged wild-type and mutant pig kidney FBPases in Escherichia coli strain BL21(DE3), subcloning in Escherichia coli strain XL-1 Blue supercompetent cells [Topaz 2019a]
Purification in Sus scrofa: wild type and mutant enzymes [Shyur 1996]; the recombinant enzyme [Choe 2000]; 50% [Kelley-Loughnane 2002]; wild-type and mutant enzymes [Nelson 2000]; recombinant His6-tagged wild-type and mutant pig kidney FBPases from Escherichia coli strain BL21(DE3) crude cell extract by dialysis and nickel affinity chromatography, cleavage of the His-tag, and gel filtration [Topaz 2019a]
Renaturation in Sus scrofa: the unfolded FBPase mutants in 3.5 M guanidinium chloride are diluted to a concentration of 0.1 M guanidinium chloride the recoveries of enzymatic activity are as follows: 60.9% for F16W FBPase, 57.2% for F89W FBPase, 59.8% for F219W FBPase, and 63.6% for F232W FBPase. These results indicate that the unfolding process is not completely reversible. The reduced reversibility is similar to that observed for nonrecombinant FBPase (65.8%) [Ludwig 2007]
Names used in Sus scrofa: FBPase [Heng 2009, Topaz 2019a, Topaz 2019b]; fructose 1,6-bisphosphatase [Heng 2009, Topaz 2019a]; FBP1 [Topaz 2019a]; fructose-1,6-bisphosphatase [Topaz 2019b]

Protein in Rattus norvegicus: studied in [Mizunuma 1986, Van Tonder 1985, Marcus 1982a, Tejwani 1976, Traniello 1974, Benkovic 1981, Vargas 1990, Koekemoer 1994, Zhang 2000, Wright 2001, Yanez 2004, Yanez 2005, Lai 2006, Gizak 2006, Dang 2007, Yanez 2007, Yoshida 2008, Dang 2008, Mamczur 2010, Dang 2010]; Zucker diabetic fatty rats [van Poelje 2006]; Fbp1 (P19112) [Droppelmann 2015]
Natural substrates and products in Rattus norvegicus: enzyme together with phosphofructokinase plays a crucial role in metabolism of pancreatic islet cells [Yanez 2005]; D-fructose 1,6-bisphosphate + H2O -> D-fructose 6-phosphate + phosphate (regulatory enzyme of glyconeogenesis. FBPase participates in some nuclear processes during development and regeneration of skeletal muscle) [Gizak 2006]; D-fructose 1,6-bisphosphate + H2O -> D-fructose 6-phosphate + phosphate (the coregulation of phosphofructo 1-kinase I and fructose 1,6-bisphosphatase are required for the ability of these cells to respond to glucose and induce metabolic and Ca2+ signals that can be important for sperm development and function) [Yanez 2007]; D-fructose 1,6-bisphosphate + H2O -> D-fructose 6-phosphate + phosphate [Droppelmann 2015]
Substrates and products in Rattus norvegicus: D-fructose 1,6-diphosphate + H2O -> D-fructose 6-phosphate + phosphate [Mizunuma 1986, Van Tonder 1985, Marcus 1982a, Tejwani 1976, Traniello 1974, Benkovic 1981, Vargas 1990, Koekemoer 1994]
Metals and ions in Rattus norvegicus: K+ (activates) [Marcus 1982a]; Mg2+ (divalent cation required. Mn2+ or Mg2+) [Marcus 1982a, Tejwani 1976, Koekemoer 1994]; Mn2+ (divalent cation required. Mn2+ or Mg2+) [Marcus 1982a, Tejwani 1976]; Na+ (activates) [Marcus 1982a]; Mn2+ [Koekemoer 1994]; Co2+ (activates) [Droppelmann 2015]; Mg2+ (activates) [Droppelmann 2015]; Mn2+ (activates) [Droppelmann 2015]; Zn2+ (activates) [Droppelmann 2015]
Activators (+) in Rattus norvegicus: EDTA (activation) [Marcus 1982a]; fructose 1,6-diphosphate (substrate inhibition) [Marcus 1982a]; His (activation) [Marcus 1982a]; NH4+ [Tejwani 1976]
Inhibitors (-) in Rattus norvegicus: AMP (muscle enzyme: 50% inhibition at 0.00054 mM, liver enzyme: 50% inhibition at 0.085 mM) [Mizunuma 1986]; fructose 2,6-diphosphate (muscle enzyme: 50% inhibition at 0.0063 mM, liver enzyme: 50% inhibition at 0.0015 mM) [Mizunuma 1986]; AMP [Marcus 1982a, Tejwani 1976, Koekemoer 1994, Dang 2007, Droppelmann 2015]; Fe2+ [Marcus 1982a]; Fe3+ [Marcus 1982a]; fructose 2,6-diphosphate [Marcus 1982a]; Li+ [Marcus 1982a]; Zn2+ (due to binding to a noncatalytic divalent metal binding site) [Marcus 1982a]; Ca2+ (competitive with respect to Mg2+) [Tejwani 1976]; fructose 1,6-diphosphate (the substrate is unable to bind to the free enzyme as an inhibitor) [Vargas 1990]; not: AMP [Zhang 2000]; N-(5-chloro-1,3-benzoxazol-2-yl)naphthalene-2-sulfamide (excellent bioavailability and a good pharmacokinetic profile in rats) [Lai 2006]; MB06322 [van Poelje 2006]; 2-amino-5-isobutyl-4-[2-(5-phosphono)furanyl]thiazole (poor oral bioavailability) [Dang 2007]; MB06322 (oral administration of the prodrug, MB06322, to Zucker Diabetic Fatty rats leads to dose-dependent inhibition of gluconeogenesis and endogenous glucose production and consequently to significant blood glucose reduction) [Dang 2007]; [5-(2-amino-1,3-thiazol-4-yl)-2-furyl]phosphonic acid [Dang 2007]; [5-(2-amino-5-isobutyl-1,3-oxazol-4-yl)-2-furyl]phosphonic acid [Dang 2007]; [5-(2-amino-5-phenyl-1,3-thiazol-4-yl)-2-furyl]phosphonic acid [Dang 2007]; [5-(5-isobutyl-1,3-thiazol-4-yl)-2-furyl]phosphonic acid [Dang 2007]; [5-(6-amino-3-phenylpyridin-2-yl)-2-furyl]phosphonic acid [Dang 2007]; [5-[2-amino-5-(2-methylpropyl)-1,3-selenazol-4-yl]furan-2-yl]phosphonic acid [Dang 2007]; L-alanine, N,N'-[[5-[2-amino-5-(2-methylpropyl)-4-thiazolyl]-2-furanyl] phosphinylidene]bis-, diethyl ester (effect of gluconeogenesis inhibition on postprandial hyperglycemia is investigated using the inhibitor CS-917 in meal-loaded diabetic Goto-Kakizaki rats. CS-917 suppresses plasma glucose elevation after meal loading in a dose-dependent manner at doses ranging from 10 to 40 mg/kg. In an overnight-fasted state, CS-917 decreases the plasma glucose levels dose-dependently at doses ranging from 2.5 to 40 mg/kg. Glucose-lowering is associated with an accumulation of hepatic D-fructose 1,6-bisphosphate and a reduction in hepatic D-fructose 6-phosphate. Chronic treatment of CS-917 decreases plasma glucose significantly, and no significant increase in plasma lactate and no profound elevation in plasma triglycerides are observed by both acute and chronic treatment of CS-917 in Goto-Kakizaki rats) [Yoshida 2008]
Inhibitors (-) in Rattus norvegicus: 2-amino-4-[2-(5-phosphono)furanyl]-5-ethoxycarbonylthiazole (potent FBPase inhibitor: when administerd intravenously it lowers plasma glucose levels in 18 h fasted normal Sprague-Dawley rats above 50% at doses below 10 mg/kg) [Dang 2008]; 2-amino-4-[2-(5-phosphono)furanyl]-5-isobutylthiazole (potent FBPase inhibitor: when administerd intravenously it lowers plasma glucose levels in 18 h fasted normal Sprague-Dawley rats above 50% at doses below 10 mg/kg) [Dang 2008]; 2-amino-4-[2-(5-phosphono)furanyl]-5-phenylthiazole (potent FBPase inhibitor: when administerd intravenously it lowers plasma glucose levels in 18 h fasted normal Sprague-Dawley rats above 50% at doses below 10 mg/kg) [Dang 2008]; 2-amino-4-[2-(5-phosphono)furanyl]-5-propylsulfanylthiazole (potent FBPase inhibitor: when administerd intravenously it lowers plasma glucose levels in 18 h fasted normal Sprague-Dawley rats above 50% at doses below 10 mg/kg) [Dang 2008]; 2-amino-5-methylsulfanyl-4-[2-(5-diethylphosphono)furanyl]thiazole (potent FBPase inhibitor: when administerd intravenously it lowers plasma glucose levels in 18 h fasted normal Sprague-Dawley rats above 50% at doses below 10 mg/kg) [Dang 2008]; (5-[4-amino-7-[3-(dimethylamino)propyl]-5-fluoro-1-(2-methylpropyl)-1H-benzimidazol-2-yl]furan-2-yl)phosphonic acid [Dang 2010]; diethyl (5-[4-amino-1-[(1R,2R)-bicyclo[2.2.1]hept-2-ylamino]-1H-benzimidazol-2-yl]furan-2-yl)phosphonate [Dang 2010]; diethyl (5-[4-amino-1-[3-(thiophen-3-ylmethyl)benzyl]-1H-benzimidazol-2-yl]furan-2-yl)phosphonate [Dang 2010]; diethyl (5-[4-amino-1-[4-(furan-3-ylmethyl)benzyl]-1H-benzimidazol-2-yl]furan-2-yl)phosphonate [Dang 2010]; diethyl (5-[4-amino-1-[4-(trifluoromethyl)benzyl]-1H-benzimidazol-2-yl]furan-2-yl)phosphonate [Dang 2010]; diethyl [5-(4-amino-1-benzyl-1H-benzimidazol-2-yl)furan-2-yl]phosphonate [Dang 2010]; diethyl [5-(4-amino-1-ethyl-1H-benzimidazol-2-yl)furan-2-yl]phosphonate [Dang 2010]; diethyl [5-(4-amino-1-methyl-1H-benzimidazol-2-yl)furan-2-yl]phosphonate [Dang 2010]; diethyl [5-(4-amino-1-propyl-1H-benzimidazol-2-yl)furan-2-yl]phosphonate [Dang 2010]; diethyl [5-[4-amino-1-(2-methylpropyl)-1H-benzimidazol-2-yl]furan-2-yl]phosphonate [Dang 2010]; diethyl [5-[4-amino-1-(3-hydroxybenzyl)-1H-benzimidazol-2-yl]furan-2-yl]phosphonate [Dang 2010]; diethyl [5-[4-amino-1-(4-tert-butylbenzyl)-1H-benzimidazol-2-yl]furan-2-yl]phosphonate [Dang 2010]; diethyl [5-[4-amino-1-(biphenyl-4-ylmethyl)-1H-benzimidazol-2-yl]furan-2-yl]phosphonate [Dang 2010]
Inhibitors (-) in Rattus norvegicus: diethyl [5-[4-amino-1-(cyclobutylmethyl)-1H-benzimidazol-2-yl]furan-2-yl]phosphonate [Dang 2010]; diethyl [5-[4-amino-1-(cycloheptylmethyl)-1H-benzimidazol-2-yl]furan-2-yl]phosphonate [Dang 2010]; diethyl [5-[4-amino-1-(cyclohexylmethyl)-1H-benzimidazol-2-yl]furan-2-yl]phosphonate [Dang 2010]; diethyl [5-[4-amino-1-(cyclopentylmethyl)-1H-benzimidazol-2-yl]furan-2-yl]phosphonate [Dang 2010]; diethyl [5-[4-amino-1-(cyclopropylmethyl)-1H-benzimidazol-2-yl]furan-2-yl]phosphonate [Dang 2010]; design, synthesis, and structure-activity relationship of a series of phosphonic acid containing benzimidazoles that function as fructose-1,6-bisphosphatase inhibitors and AMP mimics [Dang 2010]; [5-(4-amino-5-bromo-1-cyclopropyl-1H-benzimidazol-2-yl)furan-2-yl]phosphonic acid [Dang 2010]; [5-[4-amino-1-(2-ethylbutyl)-5-fluoro-1H-benzimidazol-2-yl]furan-2-yl]phosphonic acid [Dang 2010]; [5-[4-amino-5,7-dibromo-1-(2-methylpropyl)-1H-benzimidazol-2-yl]furan-2-yl]phosphonic acid [Dang 2010]; [5-[4-amino-5,7-dichloro-1-(2-methylpropyl)-1H-benzimidazol-2-yl]furan-2-yl]phosphonic acid [Dang 2010]; [5-[4-amino-5-bromo-1-(2-methylpropyl)-1H-benzimidazol-2-yl]furan-2-yl]phosphonic acid [Dang 2010]; [5-[4-amino-5-bromo-6,7-dichloro-1-(2-methylpropyl)-1H-benzimidazol-2-yl]furan-2-yl]phosphonic acid [Dang 2010]; [5-[4-amino-5-chloro-1-(2-methylpropyl)-1H-benzimidazol-2-yl]furan-2-yl]phosphonic acid [Dang 2010]; [5-[4-amino-5-ethyl-1-(2-methylpropyl)-1H-benzimidazol-2-yl]furan-2-yl]phosphonic acid [Dang 2010]; [5-[4-amino-5-fluoro-1-(2-methylpropyl)-1H-benzimidazol-2-yl]furan-2-yl]phosphonic acid [Dang 2010]; [5-[4-amino-5-fluoro-1-(2-methylpropyl)-7-phenyl-1H-benzimidazol-2-yl]furan-2-yl]phosphonic acid [Dang 2010]; [5-[4-amino-5-fluoro-1-(2-methylpropyl)-7-propyl-1H-benzimidazol-2-yl]furan-2-yl]phosphonic acid [Dang 2010]; [5-[4-amino-5-fluoro-1-(pentan-3-yl)-1H-benzimidazol-2-yl]furan-2-yl]phosphonic acid [Dang 2010]; [5-[4-amino-5-fluoro-7-(2-methoxyethyl)-1-(2-methylpropyl)-1H-benzimidazol-2-yl]furan-2-yl]phosphonic acid [Dang 2010]; [5-[4-amino-5-fluoro-7-(3-methylbutyl)-1-(2-methylpropyl)-1H-benzimidazol-2-yl]furan-2-yl]phosphonic acid [Dang 2010]; [5-[4-amino-5-fluoro-7-(4-fluorophenyl)-1-(2-methylpropyl)-1H-benzimidazol-2-yl]furan-2-yl]phosphonic acid [Dang 2010]; [5-[4-amino-5-hydroxy-1-(2-methylpropyl)-1H-benzimidazol-2-yl]furan-2-yl]phosphonic acid [Dang 2010]; [5-[4-amino-5-methoxy-1-(2-methylpropyl)-1H-benzimidazol-2-yl]furan-2-yl]phosphonic acid [Dang 2010]

References:
[Mizunuma 1986] Mizunuma, H.; Tashima, Y. Characterization of rat muscle fructose 1,6-bisphosphatase (1986), J. Biochem., 99, 1781-1788.
[Van Tonder 1985] Van Tonder, A.; Terblanche, S.E.; Oelofsen, W. Isolation and partial characterization of rat muscle fructose bisphosphatase (1985), Biochim. Biophys. Acta, 831, 186-191.
[Villeret 1995a] Villeret, V.; Huang, S.; Zhang, Y.; Lipscomb, W.N. Structural aspects of the allosteric inhibition of fructose-1,6-bisphosphatase by AMP: the binding of both the substrate analogue 2,5-anhydro-D-glucitol 1,6-bisphosphate and catalytic metal ions monitored by X-ray crystallography (1995), Biochemistry, 34, 4307-4315.
[Marcus 1982a] Marcus, F.; Rittenhouse, J.; Chatterjee, T.; Hosey, M.M. Fructose-1,6-bisphosphatase from rat liver (1982), Methods Enzymol., 90, 352-357.
[Tejwani 1976] Tejwani, G.A.; Pedrosa, F.O.; Pontremoli, S.; Horecker, B.L. The purification of properties of rat liver fructose 1,6-bisphosphatase (1976), Arch. Biochem. Biophys., 177, 255-264.
[Mendicino 1975] Mendicino, J.; Abou-Issa, H.; Medicus, R.; Kratowich, N. Fructose-1,6-bisphosphatase, phosphofructokinase, glycogen synthetase, phosphorylase, and protein kinase from swine kidney (1975), Methods Enzymol., 42C, 375-397.
[Traniello 1974] Traniello, S. Fructose-1,6-diphosphatase from rat liver. Purification and properties (1974), Biochim. Biophys. Acta, 341, 129-137.
[Benkovic 1981] Benkovic, S.J.; deMaine, M.M. Mechanism of action of fructose 1,6-bisphosphatase (1981), Adv. Enzymol. Relat. Areas Mol. Biol., 53, 45-82.
[Vargas 1990] Vargas, A.M.; Sola, M.M.; Bounias, M. Inhibition by substrate of fructose 1,6-bisphosphatase purified from rat kidney cortex (1990), J. Biol. Chem., 265, 15368-15370.
[Marcus 1982b] Marcus, F.; Edelstein, I.; Reardon, I.; Heinrikson, R.L. Complete amino acid sequence of pig kidney fructose-1,6-bisphosphatase (1982), Proc. Natl. Acad. Sci. USA, 79, 7161-7165.
[Kurbanov 1998] Kurbanov, F.T.; Choe, J.; Honzatko, R.B.; Fromm, H.J. Directed mutations in the poorly defined region of porcine liver fructose-1,6-bisphosphatase significantly affect catalysis and the mechanism of AMP inhibition (1998), J. Biol. Chem., 273, 17511-17516.
[Villeret 1995b] Villeret, V.; Huang, S.; Fromm, H.J.; Lipscomb, W.N. Crystallographic evidence for the action of potassium, thallium, and lithium ions on fructose-1,6-bisphosphatase (1995), Proc. Natl. Acad. Sci. USA, 92, 8916-8920.
[Burton 1993] Burton, V.A.; Chen, M.; Ong, W.C.; Ling, T.; Fromm, H.J.; Stayton, M.M. High-level expression of porcine fructose-1,6-bisphosphatase in Escherichia coli: purification and characterization of the enzyme (1993), Biochem. Biophys. Res. Commun., 192, 511-517.
[Zhang 1996] Zhang, R.; Villeret, V.; Lipscomb, W.N.; Fromm, H.J. Kinetics and mechanism of activation and inhibition of porcine liver fructose-1,6-bisphosphatase by monovalent cations (1996), Biochemistry, 35, 3038-3043.
[Koekemoer 1994] Koekemoer, T.C.; Stanton, L.A.; Oelofsen, W. Kinetic properties of ovine adipose tissue fructose-1,6-bisphosphatase (1994), Comp. Biochem. Physiol. B, 109, 443-450.
[Reyes 1992] Reyes, A.; Rodriguez, P.; Siebe, J.C. The interaction of monovalent cations with fructose 1,6-bisphosphatase modified by N-ethylmaleimide and its relation with AMP inhibition (1992), Biochem. Int., 26, 347-356.
[Shyur 1996] Shyur, L.F.; Aleshin, A.E.; Honzatko, R.B.; Fromm, H.J. Biochemical properties of mutant and wild-type fructose-1,6-bisphosphatases are consistent with the coupling of intra- and intersubunit conformational changes in the T- and R-state transition (1996), J. Biol. Chem., 271, 33301-33307.
[Shyur 1997] Shyur, L.F.; Poland, B.W.; Honzatko, R.B.; Fromm, H.J. Major changes in the kinetic mechanism of AMP inhibition and AMP cooperativity attends the mutation of Arg49 in fructose-1,6-bisphosphatase (1997), J. Biol. Chem., 272, 26295-26299.
[Choe 2000] Choe, J.Y.; Fromm, H.J.; Honzatko, R.B. Crystal structures of fructose 1,6-bisphosphatase: mechanism of catalysis and allosteric inhibition revealed in product complexes (2000), Biochemistry, 39, 8565-8574.
[Kelley-Loughnane 2002] Kelley-Loughnane, N.; Biolsi, S.A.; Gibson, K.M.; Lu, G.; Hehir, M.J.; Phelan, P.; Kantrowitz, E.R. Purification, kinetic studies, and homology model of Escherichia coli fructose-1,6-bisphosphatase (2002), Biochim. Biophys. Acta, 1594, 6-16.
[Zhang 2000] Zhang, F.W.; Zhao, F.K.; Xu, G.J. Molecular cloning, expression and purification of muscle fructose-1,6-bisphosphatase from Zaocys dhumnades: the role of the N-terminal sequence in AMP activation at alkaline pH (2000), Biol. Chem., 381, 561-566.
[Wright 2001] Wright, S.W.; Hageman, D.L.; McClure, L.D.; Carlo, A.A.; Treadway, J.L.; Mathiowetz, A.M.; Withka, J.M.; Bauer, P.H. Allosteric inhibition of fructose-1,6-bisphosphatase by anilinoquinazolines (2001), Bioorg. Med. Chem. Lett., 11, 17-21.
[Nelson 2000] Nelson, S.W.; Choe, J.Y.; Honzatko, R.B.; Fromm, H.J. Mutations in the hinge of a dynamic loop broadly influence functional properties of fructose-1,6-bisphosphatase (2000), J. Biol. Chem., 275, 29986-29992.
[Nelson 2002] Nelson, S.W.; Honzatko, R.B.; Fromm, H.J. Hybrid tetramers of porcine liver fructose-1,6-bisphosphatase reveal multiple pathways of allosteric inhibition (2002), J. Biol. Chem., 277, 15539-15545.
[Kelley-Loughnane 2001] Kelley-Loughnane, N.; Kantrowitz, E.R. Binding of AMP to two of the four subunits of pig kidney fructose-1,6-bisphosphatase induces the allosteric transition (2001), Proteins Struct. Funct. Genet., 44, 255-261.
[Yanez 2004] Yanez, A.J.; Garcia-Rocha, M.; Bertinat, R.; Droppelmann, C.; Concha, II; Guinovart, J.J.; Slebe, J.C. Subcellular localization of liver FBPase is modulated by metabolic conditions (2004), FEBS Lett., 577, 154-158.
[Nelson 2004] Nelson, S.W.; Honzatko, R.B.; Fromm, H.J. Origin of cooperativity in the activation of fructose-1,6-bisphosphatase by Mg2+ (2004), J. Biol. Chem., 279, 18481-18487.
[Yanez 2005] Yanez, A.J.; Bertinat, R.; Spichiger, C.; Carcamo, J.G.; de Los Angeles Garcia, M.; Concha, II; Nualart, F.; Slebe, J.C. Novel expression of liver FBPase in Langerhans islets of human and rat pancreas (2005), J. Cell. Physiol., 205, 19-24.
[Gizak 2005] Gizak, A.; Rakus, D.; Dzugaj, A. Nuclear Localization of fructose 1,6-bisphosphatase in smooth muscle cells (2005), J. Mol. Histol., 36, 243-248.
[Lai 2006] Lai, C.; Gum, R.J.; Daly, M.; Fry, E.H.; Hutchins, C.; Abad-Zapatero, C.; von Geldern, T.W. Benzoxazole benzenesulfonamides as allosteric inhibitors of fructose-1,6-bisphosphatase (2006), Bioorg. Med. Chem. Lett., 16, 1807-1810.
[van Poelje 2006] van Poelje, P.D.; Potter, S.C.; Chandramouli, V.C.; Landau, B.R.; Dang, Q.; Erion, M.D. Inhibition of fructose 1,6-bisphosphatase reduces excessive endogenous glucose production and attenuates hyperglycemia in Zucker diabetic fatty rats (2006), Diabetes, 55, 1747-1754.
[Ludwig 2007] Ludwig, H.C.; Pardo, F.N.; Asenjo, J.L.; Maureira, M.A.; Yanez, A.J.; Slebe, J.C. Unraveling multistate unfolding of pig kidney fructose-1,6-bisphosphatase using single tryptophan mutants (2007), FEBS J., 274, 5337-5349.
[Gizak 2006] Gizak, A.; Wrobel, E.; Moraczewski, J.; Dzugaj, A. Changes in subcellular localization of fructose 1,6-bisphosphatase during differentiation of isolated muscle satellite cells (2006), FEBS Lett., 580, 4042-4046.
[Dang 2007] Dang, Q.; Kasibhatla, S.R.; Reddy, K.R.; Jiang, T.; Reddy, M.R.; Potter, S.C.; Fujitaki, J.M.; van Poelje, P.D.; Huang, J.; Lipscomb, W.N.; Erion, M.D. Discovery of potent and specific fructose-1,6-bisphosphatase inhibitors and a series of orally-bioavailable phosphoramidase-sensitive prodrugs for the treatment of type 2 diabetes (2007), J. Am. Chem. Soc., 129, 15491-15502.
[Hines 2007c] Hines, J.K.; Chen, X.; Nix, J.C.; Fromm, H.J.; Honzatko, R.B. Structures of mammalian and bacterial fructose-1,6-bisphosphatase reveal the basis for synergism in AMP/fructose 2,6-bisphosphate inhibition (2007), J. Biol. Chem., 282, 36121-36131.
[Yanez 2007] Yanez, A.J.; Bustamante, X.; Bertinat, R.; Werner, E.; Rauch, M.C.; Concha, I.I.; Reyes, J.G.; Slebe, J.C. Expression of key substrate cycle enzymes in rat spermatogenic cells: fructose 1,6 bisphosphatase and 6 phosphofructose 1-kinase (2007), J. Cell. Physiol., 212, 807-816.
[Yoshida 2008] Yoshida, T.; Okuno, A.; Izumi, M.; Takahashi, K.; Hagisawa, Y.; Ohsumi, J.; Fujiwara, T. CS-917, a fructose 1,6-bisphosphatase inhibitor, improves postprandial hyperglycemia after meal loading in non-obese type 2 diabetic Goto-Kakizaki rats (2008), Eur. J. Pharmacol., 601, 192-197.
[Dang 2008] Dang, Q.; Kasibhatla, S.R.; Jiang, T.; Fan, K.; Liu, Y.; Taplin, F.; Schulz, W.; Cashion, D.K.; Reddy, K.R.; van Poelje, P.D.; Fujitaki, J.M.; Potter, S.C.; Erion, M.D. Discovery of phosphonic diamide prodrugs and their use for the oral delivery of a series of fructose 1,6-bisphosphatase inhibitors (2008), J. Med. Chem., 51, 4331-4339.
[Heng 2009] Heng, S.; Gryncel, K.R.; Kantrowitz, E.R. A library of novel allosteric inhibitors against fructose 1,6-bisphosphatase (2009), Bioorg. Med. Chem., 17, 3916-3922.
[Mamczur 2010] Mamczur, P.; Mazurek, J.; Rakus, D. Ubiquitous presence of gluconeogenic regulatory enzyme, fructose-1,6-bisphosphatase, within layers of rat retina (2010), Cell Tissue Res., 341, 213-221.
[Dang 2010] Dang, Q.; Kasibhatla, S.R.; Xiao, W.; Liu, Y.; Dare, J.; Taplin, F.; Reddy, K.R.; Scarlato, G.R.; Gibson, T.; van Poelje, P.D.; Potter, S.C.; Erion, M.D. Fructose-1,6-bisphosphatase Inhibitors. 2. Design, synthesis, and structure-activity relationship of a series of phosphonic acid containing benzimidazoles that function as 5-adenosinemonophosphate (AMP) mimics (2010), J. Med. Chem., 53, 441-451.
[Gao 2013] Gao, Y.; Iancu, C.V.; Mukind, S.; Choe, J.Y.; Honzatko, R.B. Mechanism of displacement of a catalytically essential loop from the active site of mammalian fructose-1,6-bisphosphatase (2013), Biochemistry, 52, 5206-5216.
[Asenjo 2014] Asenjo, J.L.; Ludwig, H.C.; Droppelmann, C.A.; Carcamo, J.G.; Concha, I.I.; Yanez, A.J.; Cardenas, M.L.; Cornish-Bowden, A.; Slebe, J.C. Subunit interactions in pig-kidney fructose-1,6-bisphosphatase: binding of substrate induces a second class of site with lowered affinity and catalytic activity (2014), Biochim. Biophys. Acta, 1840, 1798-1807.
[Droppelmann 2015] Droppelmann, C.A.; Saez, D.E.; Asenjo, J.L.; Yanez, A.J.; Garcia-Rocha, M.; Concha, I.I.; Grez, M.; Guinovart, J.J.; Slebe, J.C. A new level of regulation in gluconeogenesis metabolic state modulates the intracellular localization of aldolase B and its interaction with liver fructose-1,6-bisphosphatase (2015), Biochem. J., 472, 225-237 .
[Topaz 2019a] Topaz, G.R.; Epiter-Smith, V.; Robolo, C.; Emad, M.; Ford, V.; Daley, J.; Byron, J.; Stieglitz, K.A. Characterization of recombinant fructose 1,6-bisphosphatase (FBPase) gene mutations evidence of inhibition/activation of FBPase protein by gene mutation (2019), Biosci. Rep., 39, BSR20180960.
[Topaz 2019b] Topaz, G.R.; Epiter-Smith, V.; Robolo, C.; Emad, M.; Ford, V.; Daley, J.; Byron, J.; Stieglitz, K.A. Characterization of recombinant fructose 1,6-bisphosphatase (FBPase) gene mutations evidence of inhibition/activation of FBPase protein by gene mutation (2019), Biosci. Rep., 39, BSR20180960 .